MNXR150226: reaction in the MetaNetX namespace

Reaction: cucurbitacin E (MNXM1370991) = (S)-2,3-epoxysqualene (MNXM727928)
Not balanced or not checked.

The same reaction in each source database:
- KEGG R08378: (S)-2,3-Epoxysqualene <=> Cucurbitacin E
